# caldariellaquinol oxidase (H+-transporting)
EC 7.1.1.4
Class: Translocases > Catalysing the translocation of protons > Linked to oxidoreductase reactions
Systematic name: caldariellaquinol:oxygen oxidoreductase (H+-transporting)
Also called: SoxABCD quinol oxidase; SoxABCD complex; quinol oxidase SoxABCD; SoxM supercomplex; aa3-type quinol oxidase; aa3 quinol oxidase; cytochrome aa3; terminal quinol oxidase; terminal quinol:oxygen oxidoreductase; caldariella quinol:dioxygen oxidoreductase; cytochrome aa3-type oxidase; caldariellaquinol:O2 oxidoreductase (H+-transporting)

Reaction:
- 2 caldariellaquinol + O2 + n H+[side 1] = 2 caldariellaquinone + 2 H2O + n H+[side 2]

Reactions in KEGG:
- 2 Caldariellaquinol + Oxygen + n H+ <=> 2 Caldariellaquinone + 2 H2O + n H+ (R10444)

Substrates:
- caldariellaquinol; O2; H+[side 1]

Products:
- caldariellaquinone; H2O; H+[side 2]

Comment:
- A copper-containing cytochrome. The enzyme from thermophilic archaea is part of the terminal oxidase and catalyses the reduction of O2 to water, accompanied by the extrusion of protons across the cytoplasmic membrane.

Orthologs:
- cytochrome aa3-type oxidase subunit I (soxB, K24009)
- cytochrome aa3-type oxidase subunit I/III (soxM, K24011)
- cytochrome aa3-type oxidase subunit II (soxA, K24010)

History:
- EC 7.1.1.4 created 2013 as EC 1.10.3.13, transferred 2018 to EC 7.1.1.4

References:
- Gleissner M et al. The archaeal SoxABCD complex is a proton pump in Sulfolobus acidocaldarius. J Biol Chem 272:8417-26 (1997) PMID:9079667
- Purschke WG et al. The terminal quinol oxidase of the hyperthermophilic archaeon Acidianus ambivalens exhibits a novel subunit structure and gene organization. J Bacteriol 179:1344-53 (1997) PMID:9023221
- Gilderson G et al. Kinetics of electron and proton transfer during O(2) reduction in cytochrome aa(3) from A. ambivalens: an enzyme lacking Glu(I-286). Biochim Biophys Acta 1503:261-70 (2001) PMID:11115638
- Komorowski L et al. The archaeal respiratory supercomplex SoxM from S. acidocaldarius combines features of quinole and cytochrome c oxidases. Biol Chem 383:1791-9 (2002) PMID:12530544
- Muller FH et al. Coupling of the pathway of sulphur oxidation to dioxygen reduction: characterization of a novel membrane-bound thiosulphate:quinone oxidoreductase. Mol Microbiol 53:1147-60 (2004) PMID:15306018
- Bandeiras TM et al. Structure and coordination of CuB in the Acidianus ambivalens aa3 quinol oxidase  heme-copper center. J Biol Inorg Chem 10:625-35 (2005) PMID:16163550
